SynGO synapse annotation of Grid2
GO-CAM causal activity model. Organism: Rattus norvegicus.
Rationale: Fig.2: "Cbln1 and the NTD of GluD2 cooperatively induce synaptogenesis in vitro and in vivo" Presynapse formation onto GluD2 expressing HEK cells is perturbed in Cbln1 KO neurons. Effect is absent when truncated versions of GluD2 are used. Synapse formation is restored in Cbln1 KO mice after injection of HA-Cbln1 in WT animals, but not in GluD2 KO animals.. Experimental description: 20/11/2017 Pim - Overexpressed protein is of rat species: "Rat cDNAs encoding GluD1, GluD2 and GluK2 were gifts from Dr. J. Boulter " - Cell culures were of mouse species: "Mixed cerebellar cultures were prepared from embryonic day 17 to day-of-birth ICR, GluD2-null (ho5J) or cbln1-null mice " - Rat species was selected based on speceis of overexpressed protein. Mouse annotation can also be made.
Gene products: Grid2

Annotated activities:
1. activity of Grid2 [cell-based assay, confocal microscopy, electron microscopy, knockout, over expression analysis, patch-clamp recording: PMID 20395510]
   part of: regulation of presynapse assembly (occurs in glutamatergic synapse (part of cerebellum)) [PMID 20395510]